RPS6KA2: innate immunity interactions
Curated in InnateDB. Organism: Homo sapiens.

- MAPK1 interacts with RPS6KA2 (physical association). anti tag coimmunoprecipitation, embryonic kidney cell line, PMID 12832467; affinity chromatography technology, PMID 12832467; affinity chromatography technology, PMID 8939914; affinity chromatography technology, PMID 23602568
- MAPK3 interacts with RPS6KA2 (physical association). anti tag coimmunoprecipitation, embryonic kidney cell line, PMID 12832467; affinity chromatography technology, PMID 12832467; affinity chromatography technology, PMID 8939914; proximity ligation assay, PMID 25241761; affinity chromatography technology, PMID 23602568
- ZMYM5 interacts with RPS6KA2 (physical association). anti tag coimmunoprecipitation, epithelial cell, embryonic kidney cell line, PMID 26186194